MNXR184205: reaction in the MetaNetX namespace

Reaction: H(+) + AMP + S-[5-carboxy-1-(5-O-phospho-beta-D-ribofuranosyl)pyridinium-3-carbonyl]-L-cysteine residue = an [L-cysteine desulfurase] + 5-carboxy-1-(5-O-phospho-beta-D-ribofuranosyl)pyridinium-3-carbonyl adenylate
Mass and charge balanced.
Compounds:
- H(+) (MNXM1; mnx:PROTON), H, charge 1, SMILES [H+]
- AMP (MNXM728294; chebi:456215), C10H12N5O7P, charge -2, SMILES NC1=NC=NC2=C1N=CN2[C@@H]1O[C@H](COP(=O)([O-])[O-])[C@@H](O)[C@H]1O
- S-[5-carboxy-1-(5-O-phospho-beta-D-ribofuranosyl)pyridinium-3-carbonyl]-L-cysteine residue (MNXM742096; chebi:137356), C15H15N2O11PS*2, charge -2, SMILES [*]N[C@@H](CSC(=O)C1=CC(C(=O)[O-])=C[N+]([C@@H]2O[C@H](COP(=O)([O-])[O-])[C@@H](O)[C@H]2O)=C1)C([*])=O
- an [L-cysteine desulfurase] (MNXM6308; metacycM:L-Cysteine-Desulfurases), C3H5NOS*2, charge 0, SMILES [*]N[C@@H](CS)C([*])=O
- 5-carboxy-1-(5-O-phospho-beta-D-ribofuranosyl)pyridinium-3-carbonyl adenylate (MNXM745225; chebi:137355), C22H23N6O17P2, charge -3, SMILES NC1=NC=NC2=C1N=CN2[C@@H]1O[C@H](COP(=O)([O-])OC(=O)C2=CC(C(=O)[O-])=C[N+]([C@@H]3O[C@H](COP(=O)([O-])[O-])[C@@H](O)[C@H]3O)=C2)[C@@H](O)[C@H]1O

The same reaction in each source database:
- ModelSEED rxn41707: L-Cysteine-Desulfurases + 5-carboxy-1-(5-O-phospho-beta-D-ribofuranosyl)pyridin-1-ium-3-carbonyl adenylate = AMP + H+ + CPD-20511
